NEK1
Organism: Homo sapiens
Modification: phosphorylation
Protein name: Serine/threonine-protein kinase Nek1

Substrates and sites (the sources may list a subunit or partner of the modifying enzyme):
1. ME1: Ser336 [PhosphoSite, REACH, SIGNOR; PMID 31735643]
2. NDC80: Ser165 [HPRD, KEA, PhosphoSite, phosphoELM; PMID 12386167]
3. RAD54L: Ser572 [PhosphoSite]
4. VDAC1: Ser193 [PhosphoSite, REACH, RLIMS-P, SIGNOR, Sparser; PMID 19158487, 20230784, 22988443, 24970796, 25545271, 30542671]
5. VHL: Thr100 [PhosphoSite]; Thr105 [PhosphoSite]; Tyr112 [PhosphoSite]; Ser168 [PhosphoSite, RLIMS-P, SIGNOR; PMID 23255108]; Tyr175 [PhosphoSite]; Ser183 [PhosphoSite]; Thr202 [PhosphoSite]